# GABBR2
Type: protein
Organism: Homo sapiens
Identifier: O75899
Protein name: Gamma-aminobutyric acid type B receptor subunit 2

Curated causal relations that act on it:
- PRKACA (cAMP-dependent protein kinase catalytic subunit alpha) down-regulates the activity of GABBR2 by phosphorylation at Ser893 (EHIQRRLsLQLPILH).
  Evidence (PMID 11976702; Chlorocebus aethiops, COS-1 cell): Here we show that the functional coupling of GABA(B)R1/GABA(B)R2 receptors to inwardly rectifying K(+) channels rapidly desensitizes. This effect is alleviated after direct phosphorylation of a single serine residue (Ser892) in the cytoplasmic tail of GABA(B)R2 by cyclic AMP (cAMP)-dependent protein kinase (PKA).